Influenza C virus CM2 channel family protein
KEGG ortholog K22201
Symbol: CM2

Functional classification:
* KEGG Orthology (KO) > Brite Hierarchies > Viral protein families > Viral proteins
* Viral proteins > -ssRNA viruses > Influenza virus

Cross-references:
* TC: 1.A.39.1

References:
* Pekosz A and Lamb RA. The CM2 protein of influenza C virus is an oligomeric integral membrane glycoprotein structurally analogous to influenza A virus M2 and influenza B virus NB proteins. Virology 237:439-51 (1997) PMID:9356355
